Reaction: CMP + 5-phospho-alpha-D-ribose 1-diphosphate + H(+) = CTP + aldehydo-D-ribose 5-phosphate
Mass and charge balanced.
Compounds:
- CMP (MNXM1103302; chebi:60377), C9H12N3O8P, charge -2, SMILES NC1=NC(=O)N([C@@H]2O[C@H](COP(=O)([O-])[O-])[C@@H](O)[C@H]2O)C=C1
- 5-phospho-alpha-D-ribose 1-diphosphate (MNXM1104453; chebi:58017), C5H8O14P3, charge -5, SMILES O=P([O-])([O-])OC[C@H]1O[C@H](OP(=O)([O-])OP(=O)([O-])[O-])[C@H](O)[C@@H]1O
- H(+) (MNXM1; mnx:PROTON), H, charge 1, SMILES [H+]
- CTP (MNXM1103718; chebi:37563), C9H12N3O14P3, charge -4, SMILES NC1=NC(=O)N([C@@H]2O[C@H](COP(=O)([O-])OP(=O)([O-])OP(=O)([O-])[O-])[C@@H](O)[C@H]2O)C=C1
- aldehydo-D-ribose 5-phosphate (MNXM1363911; chebi:58273), C5H9O8P, charge -2, SMILES O=C[C@H](O)[C@H](O)[C@H](O)COP(=O)([O-])[O-]

The same reaction in each source database:
- SABIO-RK: CTP + D-Ribose 5-phosphate = CMP + 5-Phospho-alpha-D-ribose 1-diphosphate

Names: ribose-phosphate diphosphokinase
EC numbers: 2.7.6.1 (ribose-phosphate diphosphokinase)
Source identifiers: SABIO-RK 13916
MetaNetX MNXR144416
